Organism: Sinorhizobium medicae (strain WSM419) (Ensifer medicae)

Sub-pathway: succinate from succinyl-CoA (ligase route)
Step 1 of 1: Succinate--CoA ligase [ADP-forming] subunit beta, gene sucC (Smed_2943), UniProt A6UDP2, EC 6.2.1.5
  succinyl-CoA + ADP + phosphate => succinate + ATP + CoA [RHEA:17661]
  succinyl-CoA + GDP + phosphate => GTP + succinate + CoA [RHEA:22120]
  Cofactors: Mg(2+)
  Function: Succinyl-CoA synthetase functions in the citric acid cycle (TCA), coupling the hydrolysis of succinyl-CoA to the synthesis of either ATP or GTP and thus represents the only step of substrate-level phosphorylation in the TCA. The beta subunit provides nucleotide specificity of the enzyme and binds the substrate succinate, while the binding sites for coenzyme A and phosphate are found in the alpha subunit.
  Evidence for the pathway: by sequence model

Pathway: tricarboxylic acid cycle (carbohydrate metabolism) in Sinorhizobium medicae (strain WSM419) (Ensifer medicae).
